NTAN1 (Homo sapiens): relations recorded in Comparative Toxicogenomics Database
Gene-to-gene relations here were derived automatically, often by joining two papers through a shared chemical. They need not mean that one gene acts on the other.

NTAN1 has its expression controlled by PPARA [PMID 19710929].
NTAN1 is affected by 2,2',4,4'-Tetrabromodiphenyl ether [PMID 19095052]; 2-palmitoylglycerol [PMID 37199045]; Aflatoxin B2 alpha [PMID 30157460]; benzo[a]pyrene [PMID 22228805, 30157460, 32234424]; benzo[a]pyrene diol epoxide I [PMID 19150397]; benzo[e]pyrene [PMID 30157460]; butanal [PMID 26079696]; cisplatin [PMID 27392435, 27594783]; copper(II) sulfate [PMID 19549813]; cyclosporin A [PMID 25562108, 27989131]; ethyl methanesulfonate [PMID 23649840]; hydralazine [PMID 17183730]; isotretinoin [PMID 20436886]; ivermectin [PMID 32959892]; methapyrilene [PMID 30157460]; methyl methanesulfonate [PMID 23649840]; pirinixic acid [PMID 19710929]; quercetin [PMID 21632981]; valproic acid [PMID 17183730, 25979313, 29154799].